5-nitro-2-(3-phenylpropylamino)benzoic acid
organism not stated, Comparative Toxicogenomics Database, MeSH C058176

5-nitro-2-(3-phenylpropylamino)benzoic acid results in decreased activity of protein:
- ANO1 (PMID 24478309)

Interactions in context:
- 5-nitro-2-(3-phenylpropylamino)benzoic acid binds to and results in increased activity of GPR35 protein (PMID 21950657)
